Organism: Glaesserella parasuis serovar 5 (strain SH0165) (Haemophilus parasuis)

Sub-pathway: CDP-diacylglycerol from sn-glycerol 3-phosphate
Step 1 of 3: Glycerol-3-phosphate acyltransferase, gene plsB (HAPS_0018), UniProt B8F321, EC 2.3.1.15
  sn-glycerol 3-phosphate + an acyl-CoA = a 1-acyl-sn-glycero-3-phosphate + CoA [RHEA:15325]
  Location: Cell inner membrane; Peripheral membrane protein; Cytoplasmic side
  Evidence for the pathway: by sequence model

Pathway: CDP-diacylglycerol biosynthesis (phospholipid metabolism) in Glaesserella parasuis serovar 5 (strain SH0165) (Haemophilus parasuis).
